Curated chemical-gene interactions, Comparative Toxicogenomics Database
Organism: Homo sapiens

The compound affects the localization of protein:
- AR (PMID 28478275)

Interactions in context:
- the compound binds to and results in increased activity of AR protein (PMID 28478275)

Compound: prulifloxacin (MeSH C074191)
